antimony trioxide
Mus musculus, Comparative Toxicogenomics Database, MeSH C037554

Interactions in context:
- MAP2K4 protein affects the reaction [antimony trioxide results in increased activity of MAPK8 protein] (PMID 16112521)
